Candidate Homo sapiens genes, from OCR of the figure and alias matching: AIMP2

Caption: The p38 MAPK signaling pathway plays a dual role in cancer development. The p38 isoforms are able to promote both pro-oncogenic and tumor suppressive processes. Figure created using Servier Medical Art by Servier, which is licensed under a Creative Commons Attribution 3.0. Unported License: https://smart.servier.com (accessed on 23 November 2021).
Paper: The p38 MAPK Components and Modulators as Biomarkers and Molecular Targets in Cancer. Laura García-Hernández, et al. Int J Mol Sci. 2022 Jan;23(1):370. PMC8745478, F4
Pathway figure: P38 MAPK Components and Modulators as Biomarkers and Molecular Targets in Cancer
